Ortholog: N5-(carboxyethyl)ornithine synthase
KEGG ortholog K00298
Symbol: ceo
EC: 1.5.1.24

Functional classification
  KEGG Orthology (KO) > Not Included in Pathway or Brite > Unclassified: metabolism > Enzymes with EC numbers
  Enzymes > 1. Oxidoreductases > 1.5  Acting on the CH-NH group of donors > 1.5.1  With NAD+ or NADP+ as acceptor > 1.5.1.24  N5-(carboxyethyl)ornithine synthase

References
  Thompson J. N5-(L-1-carboxyethyl)-L-ornithine:NADP+ oxidoreductase from Streptococcus lactis. Purification and partial characterization. J Biol Chem 264:9592-601 (1989) PMID:2498334
